# Protocadherin_beta
Type: protein family
Organism: Homo sapiens
Identifier: SIGNOR-PF102
Members: PCDHB18P, PCDHB16, PCDHB8, PCDHB10, PCDHB9, PCDHB7, PCDHB6, PCDHB5, PCDHB4, PCDHB3, PCDHB2, PCDHB15, PCDHB14, PCDHB13, PCDHB12, PCDHB11, PCDHB1

Curated causal relations that act on it:
Protocadherin_alpha (protein family: PCDHAC1, PCDHA7, PCDHA6, PCDHA4, PCDHA12, PCDHA9, PCDHA8, PCDHA5, PCDHA3, PCDHA2, PCDHA13, PCDHA11, PCDHA10, PCDHA1, PCDHAC2) up-regulates the activity of Protocadherin_beta (protein family) by binding.
  Evidence (PMID 15347688; Homo sapiens, HEK-293 cell): We analyzed the expression of CNR/Pcdhalpha and Pcdhgamma in HEK293T cells and found that they formed a protein complex and that Pcdhgamma enhanced the surface expression of CNR/Pcdhalpha. This enhanced surface expression was confirmed by flow cytometry analysis and by marking cell surface proteins with biotin. The enhancement was observed using different combinations of CNR/Pcdhalpha and Pcdhgamma proteins. The surface expression activity was enhanced by the extracellular domains of the proteins, which could bind each other. Their cytoplasmic domains also had binding activity and influenced their localization. Their protein-protein interaction was also detected in extracts of mouse brain and two neuroblastoma cell lines. Thus, interactions between CNR/Pcdhalpha and Pcdhgamma regulate their surface expression and contribute to the combinatorial diversity of cell recognition proteins in the brain.